Taurine and hypotaurine metabolism in Caenorhabditis elegans
Subsystem of Yilmaz2016 - Genome scale metabolic model - Caenorhabditis elegans (iCEL1273) (BioModels MODEL1604210000), a genome-scale metabolic model of Caenorhabditis elegans. It holds 7 reactions and 7 genes.

- 3-Sulfino-L-alanine + H+ → CO2 + Hypotaurine in the cytosol. 3-Sulfino-L-alanine carboxy-lyase, encoded by unc-25.
- 2 H+ + 2 Hypotaurine + O2 → 2 Taurine in the cytosol. Hypotaurine oxidase, encoded by unknown gene.
- Taurine + Reduced glutathione ⇌ Cys-Gly + 5-L-Glutamyl-taurine in the cytosol. (5-L-glutamyl)-peptide:taurine 5-glutamyltransferase, encoded by C53D5.5 or H14N18.4 or T03D8.6 or T19H12.6 or Y7A9A.1 or Y97E10AR.2.
- 3-Sulfino-L-alanine + Hydrogen peroxide + H+ → L-Cysteate + H2O in the cytosol. sulfinic acid oxidation, no gene assigned.
- L-Cysteate + H+ → CO2 + Taurine in the cytosol. 3-Sulfo-L-alanine carboxy-lyase (taurine-forming), encoded by unc-25.
- 3-Sulfino-L-alanine + Hydrogen peroxide + H+ → L-Cysteate + H2O in the mitochondria. sulfinic acid oxidation, no gene assigned.
Boundary reactions, cytosol, leaves the system: 5-L-Glutamyl-taurine.

Genes: unc-25, C53D5.5, H14N18.4, T03D8.6, T19H12.6, Y7A9A.1, Y97E10AR.2